Research progress of lactylation in CVDs
Lactylation in Cardiovascular Diseases: Current Progress and Perspectives. Zhi‐Mo Wang, et al. J Am Heart Assoc. 2025 Oct 07;14(19). PMC12684580, F2

The figure systematically summarizes the functional roles and molecular mechanisms of histone (H3K18la, H4K12la, H4K5la) and nonhistone (Snail1, Titin K1897, Mecp2 K271, NLRP3 K245) lactylation modifications across major CVDs. In MI, early‐phase H3K18la in monocytes/macrophages upregulates reparative genes (Lrg1, Vegf‐α, IL‐10) via the GCN5‐mediated IL‐1β/IL‐1R1 pathway to promote myocardial salvage, while lactate‐induced and p300/CBP‐mediated Snail1 lactylation exacerbates fibrosis through TGF‐β/Smad2‐dependent EndoMT. I/R injury exhibits dual regulation: HSPA12A confers cardioprotection by stabilizing HIF‐1α to maintain glycolytic metabolism, whereas YTHDF2 and NLRP3 K245 lactylation promotes cellular damage. Fibroblast‐derived SA3K–K351la activates cardioprotective RISK/SAFE pathways while inhibiting Wnt signaling. In HF, Titin K1897la stabilizes cardiac structure by maintaining the Titin–α‐MHC complex. For atherosclerosis and vascular calcification, exercise‐induced Mecp2 K271la improves endothelial function by modulating EGFR–MAPK signaling, while NR4A3/TRAP1‐driven glycolysis elevates H3K18la/H4K12la to activate EndoMT and SASP. PH involves HIF‐1α–PDK1/2‐mediated metabolic reprogramming that enhances H3K18la/H4K5la to drive vascular remodeling. α‐MHC indicates α‐myosin heavy chain; AS, atherosclerosis; ASF1A, anti‐silencing function 1A; CAVD, calcific aortic valve disease; CBP, CREB‐binding protein; CoA, coenzyme A; CVD, cardiovascular disease; EGFR, epidermal growth factor receptor; eNOS, endothelial nitric oxide synthase; EndMT, endothelial to mesenchymal transition; GCN5, general control non‐depressible 5; GSDMD, gasdermin D; H3K18la, histone H3 lysine 18 lactylation; H3K56la, histone H3 lysine 56 lactylation; H3K9la, histone H3 lysine 9 lactylation; H4K5la, histone H4 lysine 5 lactylation; H4K12la, histone H4 lysine 12 lactylation; HDAC3, histone deacetylase 3; HF, heart failure; HIF1α, hypoxia‐inducible factor 1α; HSPA12A, heat shock protein family A (Hsp70) member 12A; ICAM‐1, intercellular adhesion molecule 1; IL‐1β, interleukin 1 beta; IL‐6, interleukin 6; IL‐10, interleukin‐10; I/R, ischemia/reperfusion; K, lysine; la, lysine lactylation; LDHA, lactate dehydrogenase A; Lrg1, leucine‐rich alpha‐2‐glycoprotein 1; MAPK, mitogen‐activated protein kinase; MCP‐1, monocyte chemoattractant protein‐1; MDH2, malate dehydrogenase 2; Mecp2, methyl‐CpG‐binding protein 2; MI, myocardial infarction; mRNA, messenger RNA; NLRP3, NLR family pyrin domain containing 3; NR4A3, nuclear receptor subfamily 4 group A member 3; p300, E1A‐binding protein p300; PH, pulmonary hypertension; Phosphol 1, phospholamban 1; RISK, reperfusion injury salvage kinase; RUNX1, Runt‐related transcription factor 1; RUNX2, Runt‐related transcription factor 2; SA3K, Serpina3k; SAFE, survivor activating factor enhancement; SASP, senescence‐associated secretory phenotype; SIRT1, sirtuin 1; Smad1, SMAD family member 1; Snail1, Snail family transcriptional repressor 1; TCA, tricarboxylic acid cycle; TFGβ, transforming growth factor β; TRAP1, tumor necrosis factor receptor‐associated protein; VACM‐1, vasopressin‐activated calcium‐mobilizing receptor 1; VEGF‐α, vascular endothelial growth factor α; and YTHDF2, YTH N6‐methyladenosine RNA‐binding protein 2

Automatic matches of the figure's words to Homo sapiens gene names (unchecked): HSPA12A, MDH2, LDHA, YTHDF2, NLRP3, GSDMD, VEGFA, NR4A3, RUNX2, SIRT1, HDAC3, MECP2, VCAM1, ICAM1
